Text mining of the figure suggests these Homo sapiens genes: TRPM4, AR, TRPC6, PLCG1, SRC

Caption: A force-sensitive signaling network involving TRPC6 and TRPM4 channels in cerebral artery smooth muscle cells. A stretch-sensing pathway in cerebral artery myocytes that includes 1) activation of AT1R, Src tyrosine kinase, and PLC-γ1, leading to the generation of IP3; and 2) Ca2+ influx through TRPC6 channels onto IP3Rs, promoting CICR that results in activation of TRPM4 channels, which are responsible for pressure-induced depolarization of the plasma membrane. PM, plasma membrane; ΔVm, change in membrane potential. [From Gonzales et al. ().]
Paper: Transient Receptor Potential Channels in the Vasculature. Scott Earley, et al. Physiol Rev. 2015 Apr;95(2):645-690. PMC4551213, F6
Pathway figure: A force-sensitive signaling network involving TRPC6 and TRPM4 channels in cerebral artery smooth muscle cells
